Organism: Thermus caldophilus

Sub-pathway: (S)-lactate from pyruvate
Step 1 of 1: L-lactate dehydrogenase, gene ldh, UniProt P06150, EC 1.1.1.27
  (S)-lactate + NAD(+) = pyruvate + NADH + H(+) [RHEA:23444] PMID:25258319, PMID:3377774, PMID:6499843
  Regulation: Allosterically activated by fructose 1,6-bisphosphate (FBP). It binds two fructose 1,6-bisphosphate (FBP) molecules per tetramer.
  Location: Cytoplasm
  Evidence for the pathway: by sequence model

Pathway: pyruvate fermentation to lactate (fermentation) in Thermus caldophilus.
